A KEGG ortholog group

[Pathways]
- Two-component system (map02020)

[Functional classification]
- KEGG Orthology (KO) > Brite Hierarchies > Protein families: metabolism > Protein kinases
- KEGG Orthology (KO) > Brite Hierarchies > Protein families: signaling and cellular processes > Two-component system
- Enzymes > 2. Transferases > 2.7  Transferring phosphorus-containing groups > 2.7.13  Protein-histidine kinases > 2.7.13.3  histidine kinase
- Protein kinases > Histidine kinases > OmpR family
- Two-component system > OmpR family > TrcS-TrcR

Name of this ortholog: two-component system, OmpR family, sensor histidine kinase TrcS
KEGG ortholog K07656
Symbol: trcS
EC: 2.7.13.3

[Genes in model organisms]
- Mycobacterium tuberculosis H37Rv: trcS

[Cross-references]
- COG: COG0642
- GO: 0000155

[References]
- Haydel SE et al. In vitro evidence of two-component system phosphorylation between the Mycobacterium tuberculosis TrcR/TrcS proteins. Microb Pathog 26:195-206 (1999) PMID:10089160 [M.tuberculosis]
